MYO3 (SGD:S000001612)
Organism: Saccharomyces cerevisiae S288C
Type: Gene Ontology causal activity model

Annotated activities:
- MYO3 has microfilament motor activity [PMID 9153752]
- MYO3 acts in bipolar cellular bud site selection [PMID 10652251]
- MYO3 acts in endocytosis [PMID 10652251]
- MYO3 acts in exocytosis [PMID 10652251]
- MYO3 acts in actin cortical patch localization [PMID 18177206]
- MYO3 acts in fungal-type cell wall organization [PMID 10652251]
- MYO3 acts in response to osmotic stress [PMID 10652251]
- MYO3 acts in positive regulation of Arp2/3 complex-mediated actin nucleation [PMID 11604421]
Other statements:
- MYO3 (located in actin cortical patch) [PMID 10652251]
- MYO3 (located in cell periphery) [PMID 26928762]